Illustration of the mechanisms of the canonical pathway, non-canonical pathway, caspase-3/8 pathway, granzyme pathway, and gasdermin-mediated other pathways
From mechanism to application: programmed cell death pathways in nanomedicine-driven cancer therapies. Zhan Zhang, et al. Bioact Mater. 2025 Oct;52(NA). PMC12270071, F7

Illustration of the mechanisms of the canonical pathway, non-canonical pathway, caspase-3/8 pathway, granzyme pathway, and gasdermin-mediated other pathways. Created in BioRender. Zhang, Z. (2025) https://BioRender.com/rdy3rde

Automatic matches of the figure's words to Homo sapiens gene names (unchecked): TLR4, CD14, PANX1, STAT3, GSDMC, RIPK1, GSDMD, GSDME, ELANE, PARP1, GSDMB, GSDMA
